Equation: a CDP-1,2-diacyl-sn-glycerol + myo-inositol = a 1,2-diacyl-sn-glycero-3-phospho-(1D-myo-inositol) + CMP + H(+)
Left side:
- a CDP-1,2-diacyl-sn-glycerol [CDP-diacylglycerol(2−)]: CHEBI:58332; formula C14H17N3O15P2R2, charge -2; SMILES [1*]C(=O)OC[C@H](COP(=O)([O-])OP(=O)([O-])OC[C@H]1O[C@@H](n2ccc(N)nc2=O)[C@H](O)[C@@H]1O)OC([2*])=O
- myo-inositol: CHEBI:17268; formula C6H12O6, charge 0; SMILES O[C@H]1[C@H](O)[C@@H](O)[C@H](O)[C@@H](O)[C@H]1O
Right side:
- a 1,2-diacyl-sn-glycero-3-phospho-(1D-myo-inositol) [1-phosphatidyl-1D-myo-inositol(1−)]: CHEBI:57880; formula C11H16O13PR2, charge -1; SMILES *C(=O)OC[C@H](COP(=O)([O-])O[C@@H]1[C@H](O)[C@H](O)[C@@H](O)[C@H](O)[C@H]1O)OC(*)=O
- CMP [cytidine 5'-monophosphate(2−)]: CHEBI:60377; formula C9H12N3O8P, charge -2; SMILES Nc1ccn([C@@H]2O[C@H](COP(=O)([O-])[O-])[C@@H](O)[C@H]2O)c(=O)n1
- H(+) [hydron]: CHEBI:15378; formula H, charge 1; SMILES [H+]
Reaction SMILES (left to right): [1*]C(=O)OC[C@H](COP(=O)([O-])OP(=O)([O-])OC[C@H]1O[C@@H](N2C=CC(N)=NC2=O)[C@H](O)[C@@H]1O)OC([2*])=O.O[C@H]1[C@H](O)[C@@H](O)[C@H](O)[C@@H](O)[C@H]1O>>*C(=O)OC[C@H](COP(=O)([O-])O[C@@H]1[C@H](O)[C@H](O)[C@@H](O)[C@H](O)[C@H]1O)OC(*)=O.NC1=NC(=O)N([C@@H]2O[C@H](COP(=O)([O-])[O-])[C@@H](O)[C@H]2O)C=C1.[H+]
Status: approved, chemically balanced.

Enzymes curated in Swiss-Prot (9 proteins, 8 organisms):
- Arabidopsis thaliana (Mouse-ear cress): PIS2 (Q8GUK6; by similarity); PIS1 (Q8LBA6; experimental; PMID:10411624)
- Candida albicans (strain SC5314 / ATCC MYA-2876) (Yeast): PIS1 (Q59RA2; experimental; PMID:8740418)
- Drosophila melanogaster (Fruit fly): Pis (Q8SX37; experimental; PMID:17151285)
- Homo sapiens (Human): CDIPT (O14735; physiological direction left-to-right and right-to-left; experimental; PMID:8110188, PMID:9407135)
- Rattus norvegicus (Rat): Cdipt (P70500; physiological direction left-to-right and right-to-left; experimental; PMID:3032971, PMID:7998949)
- Saccharomyces cerevisiae (strain ATCC 204508 / S288c) (Baker's yeast): PIS1 (P06197; experimental; PMID:3005284, PMID:6274497, PMID:25687304)
- Schizosaccharomyces pombe (strain 972 / ATCC 24843) (Fission yeast): pis1 (Q10153; experimental; PMID:1324908)
- Mus musculus (Mouse): Cdipt (Q8VDP6; physiological direction left-to-right and right-to-left; by similarity)

Literature: PMID:7998949, PMID:10411624, PMID:8110188, PMID:3032971

Enzyme classification: EC 2.7.8.11, CDP-diacylglycerol--inositol 3-phosphatidyltransferase
Gene Ontology function: GO:0003881 CDP-diacylglycerol-inositol 3-phosphatidyltransferase activity
Cross-references: Reactome R-HSA-1482976.2; MetaCyc 2.7.8.11-RXN; KEGG R01802
Rhea entry RHEA:11580.
